Target family: CAMK2 family
Class: enzyme

Members:
Calmodulin-dependent kinase II
calcium/calmodulin-dependent protein kinase II alpha subunit: CAMK2A (calcium/calmodulin dependent protein kinase II alpha)
calcium/calmodulin-dependent protein kinase II beta subunit: CAMK2B (calcium/calmodulin dependent protein kinase II beta)
calcium/calmodulin-dependent protein kinase II gamma subunit: CAMK2G (calcium/calmodulin dependent protein kinase II gamma)
calcium/calmodulin-dependent protein kinase II delta subunit: CAMK2D (calcium/calmodulin dependent protein kinase II delta)